Organisms with evidence: Syntrophus aciditrophicus, Rhodopseudomonas palustris, Thauera aromatica, Pseudomonas putida KT2440, Clostridium kluyveri, Metallosphaera sedula, Clostridium acetobutylicum, Pseudomonas putida, Methylibium petroleiphilum PM1, Clostridium beijerinckii, Pseudomonas simiae, Homo sapiens, Enterococcus faecalis, Cupriavidus necator, Escherichia coli str. K-12 substr. MG1655, Cereibacter sphaeroides, Clostridium acetobutylicum ATCC 824, Saccharomyces cerevisiae, Arabidopsis thaliana, Methanothermococcus thermolithotrophicus, Pyrococcus furiosus
Source: MetaCyc
The source copy stores no step order; order and directions below are inferred from shared metabolites.

Reaction steps:
1. cyclohexane-1-carbonyl-CoA + an oxidized electron-transfer flavoprotein + H+ <=> cyclohex-1-ene-1-carbonyl-CoA + a reduced electron-transfer flavoprotein (EC 1.3.8.11)
   enzyme: cyclohexane-1-carbonyl-CoA dehydrogenase [Syntrophus aciditrophicus], encoded by SYN_02586 (SYNAS_02210); cofactors: FAD; inhibited by cyclohex-1-ene-1-carbonyl-CoA (competitive)
   enzyme: cyclohexanecarboxyl-CoA dehydrogenase [Rhodopseudomonas palustris], encoded by aliB (O07455)
2. cyclohex-1-ene-1-carbonyl-CoA + an oxidized electron-transfer flavoprotein + H+ <=> cyclohex-1,5-diene-1-carbonyl-CoA + a reduced electron-transfer flavoprotein (EC 1.3.8.10)
   enzyme: cyclohex-1-ene-1-carbonyl-CoA dehydrogenase [Syntrophus aciditrophicus], encoded by SYN_02587 (SYNAS_02220); cofactors: FAD
3. cyclohex-1,5-diene-1-carbonyl-CoA + H2O <=> 6-hydroxycyclohex-1-ene-1-carbonyl-CoA (EC 4.2.1.100)
   enzyme: cyclohexa-1,5-diene-1-carboxyl-CoA hydratase, gene not recorded (protein cyclohexa-1,5-diene-1-carboxyl-CoA hydratase subunit)
   enzyme: cyclohexa-1,5-dienecarbonyl-CoA hydratase [Syntrophus aciditrophicus], encoded by bamR (Q2LXU6)
   enzyme: cyclohexa-1,5-diene-1-carboxyl-CoA hydratase [Thauera aromatica], encoded by dch
4. 6-hydroxycyclohex-1-ene-1-carbonyl-CoA + NAD+ <=> H+ + 6-oxocyclohex-1-ene-1-carbonyl-CoA + NADH (EC 1.1.1.368)
   enzyme: 6-hydroxycyclohex-1-ene-1-carbonyl-CoA dehydrogenase [Thauera aromatica], encoded by had (O87871); cofactors: Zn2+
5. 6-oxocyclohex-1-ene-1-carbonyl-CoA + H2O <=> 2-hydroxy-6-oxocyclohexane-1-carbonyl-CoA
   enzyme: 6-oxocyclohex-1-ene-1-carbonyl-CoA hydrolase [Thauera aromatica], encoded by oah
   enzyme: 6-oxocyclohex-1-ene-1-carbonyl-CoA hydrolase [Syntrophus aciditrophicus], encoded by bamA (SYNAS_30260)
6. 2-hydroxy-6-oxocyclohexane-1-carbonyl-CoA + H2O <=> 3-hydroxypimeloyl-CoA + H+
   enzyme: 6-oxocyclohex-1-ene-1-carbonyl-CoA hydrolase [Thauera aromatica], encoded by oah
   enzyme: 6-oxocyclohex-1-ene-1-carbonyl-CoA hydrolase [Syntrophus aciditrophicus], encoded by bamA (SYNAS_30260)
7. 3-hydroxypimeloyl-CoA + NAD+ <=> H+ + NADH + 3-oxopimeloyl-CoA (EC 1.1.1.259)
   no enzyme is linked to this step in the database
8. 3-oxopimeloyl-CoA + coenzyme A <=> glutaryl-CoA + acetyl-CoA (EC 2.3.1.-)
   enzyme: 3-oxopimeloyl-CoA:CoA acetyltransferase [Rhodopseudomonas palustris], encoded by pimB (Q6N3H9)
9. glutaryl-CoA + an oxidized electron-transfer flavoprotein + H+ <=> (E)-glutaconyl-CoA + a reduced electron-transfer flavoprotein
   enzyme: glutaryl-CoA dehydrogenase, encoded by gcdH
   enzyme: glutaryl-CoA dehydrogenase [Pseudomonas putida], encoded by gcdH (Q88RH2); located in cytosol
10. (E)-glutaconyl-CoA + H+ => CO2 + crotonyl-CoA (EC 4.1.1.70)
   enzyme: glutaryl-CoA dehydrogenase, encoded by gcdH
   enzyme: glutaryl-CoA dehydrogenase [Pseudomonas putida], encoded by gcdH (Q88RH2); located in cytosol
11. acetyl-CoA + crotonate => acetate + crotonyl-CoA (EC 2.8.3.-)
   no enzyme is linked to this step in the database
   follows step 8, 14
12. H2O + crotonyl-CoA <=> (S)-3-hydroxybutanoyl-CoA (EC 4.2.1.150)
   enzyme: (S)-3-hydroxybutanoyl-CoA hydro-lyase (crotonoyl-CoA-forming), gene not recorded (protein enoyl-CoA hydratase subunit)
   enzyme: crotonase [Clostridium kluyveri], encoded by crt1 (A5N5C7)
   enzyme: crotonyl-CoA hydratase [Metallosphaera sedula], encoded by Msed_0399 (A4YDS4)
   enzyme: (S)-3-hydroxybutanoyl-CoA hydratase, gene not recorded (protein enoyl-CoA hydratase)
   enzyme: 3-hydroxybutyryl-CoA dehydratase [Clostridium acetobutylicum], encoded by crt (CA_C2712); inhibited by crotonyl-CoA
   enzyme: (S)-3-hydroxybutanoyl-CoA dehydrogenase [Pseudomonas putida], encoded by ech
   follows step 10
13. (S)-3-hydroxybutanoyl-CoA + NAD+ <=> acetoacetyl-CoA + NADH + H+ (EC 1.1.1.35)
   enzyme: (S)-3-hydroxybutanoyl-CoA dehydrogeanse [Methylibium petroleiphilum PM1], encoded by mdpX (A2SP28)
   enzyme: (S)-3-hydroxybutyryl-CoA dehydrogenase [Metallosphaera sedula], encoded by Msed_0399 (A4YDS4)
   enzyme: hydroxybutyryl-coA dehydrogenase [Clostridium acetobutylicum], encoded by hbd (CA_C2708)
   enzyme: (S)-3-hydroxybutyryl-CoA dehydrogenase [Clostridium beijerinckii], encoded by hbd (Q8RMI3)
14. acetoacetyl-CoA + coenzyme A <=> 2 acetyl-CoA (EC 2.3.1.16, 2.3.1.9)
   enzyme: acetyl-CoA C-acetyltransferase [Pseudomonas simiae], encoded by PS417_10515 (A0A1N7U0F8)
   enzyme: acetyl-CoA acetyltransferase [Homo sapiens], encoded by ACAT1 (P24752); activated by Na+ (allosteric), K+ (allosteric)
   enzyme: acetyl-CoA C-acetyltransferase [Enterococcus faecalis], encoded by mvaE (Q9FD70); inhibited by coenzyme A (competitive)
   enzyme: acetyl-CoA acetyltransferase [Clostridium kluyveri], encoded by thlA1 (A5N3I5); cofactors: L-selenomethionine
   enzyme: acetyl-CoA C-acetyltransferase, gene not recorded (protein acetyl-CoA C-acetyltransferase monomer)
   enzyme: acetyl-CoA acetyltransferase [Cupriavidus necator], encoded by phbA (H16_A1438)
   enzyme: acetyl-CoA C-acetyltransferase [Cupriavidus necator], encoded by bktB (H16_A1445)
   enzyme: acetoacetyl-CoA β-ketothiolase [Metallosphaera sedula], encoded by Msed_0656 (A4YEH9)
   enzyme: acetoacetyl-CoA thiolase, gene not recorded
   enzyme: acetyl-CoA acetyltransferase [Escherichia coli], encoded by atoB (b2224); inhibited by acetoacetyl-CoA; located in cytosol
   enzyme: acetyl-CoA acetyltransferase [Cereibacter sphaeroides], encoded by phaA (Q3IZW1)
   enzyme: acetyl-CoA acetyltransferase [Homo sapiens], encoded by ACAT2 (Q9BWD1)
   enzyme: acetyl-CoA acetyltransferase [Clostridium acetobutylicum], encoded by thl (CA_C2873); inhibited by iodoacetamide, 5,5'-dithio-bis-2-nitrobenzoate, coenzyme A (competitive), ATP, butanoyl-CoA; located in cytosol
   enzyme: acetyl-CoA C-acetyltransferase [Methylibium petroleiphilum PM1], encoded by Mpe_A3367 (A2SL81)
   enzyme: acetyl-CoA acetyltransferase [Saccharomyces cerevisiae], encoded by ERG10 (YPL028W); located in cytoplasm
   enzyme: acetyl-CoA acetyltransferase [Arabidopsis thaliana], encoded by AACT2, AACT1
   enzyme: acetyl-CoA acetyltransferase [Methanothermococcus thermolithotrophicus], encoded by mvaE (A0A384E138)
15. phosphate + acetyl-CoA + ADP <=> coenzyme A + acetate + ATP (EC 6.2.1.13)
   enzyme: acetate-CoA ligase (ADP-forming) [Pyrococcus furiosus], encoded by acdA (PF1540) + acdB (PF1787)
   follows step 8
16. cyclohexane-1-carbonyl-CoA + H2O => cyclohexane-1-carboxylate + coenzyme A + H+ (EC 3.1.2.-)
   no enzyme is linked to this step in the database

Genes (33): SYN_02586, aliB, SYN_02587, bamR, dch, had, oah, bamA, pimB, gcdH, crt1, Msed_0399, crt, ech, mdpX, hbd, PS417_10515, ACAT1, mvaE, thlA1, phbA, bktB, Msed_0656, atoB, phaA, ACAT2, thl, Mpe_A3367, ERG10, AACT2, AACT1, acdA, acdB

The pathway described above is: crotonate fermentation (to acetate and cyclohexane carboxylate)

Identifier: PWY-7401
Synonyms: crotonic acid fermentation (to acetic acid and cyclohexane carboxylate); crotoate fermentation
Pathway class: Fermentation
Sub-pathways: glutaryl-CoA degradation
Expected taxonomic range: Bacteria
Key reactions: cyclohexanecarboxyl-CoA dehydrogenase; cyclohex-1-ene-1-carbonyl-CoA dehydrogenase
